Transcriptomic analysis of axon guidance signaling pathways in liver fibrogenesis
Slit2-Robo2 signaling modulates the fibrogenic activity and migration of hepatic stellate cells. Zhiping Zeng, et al. Life Sci. 2018 Jun 15;203:39-47. PMC6322547, F1

Transcriptomic analysis of axon guidance signaling pathways in liver fibrogenesis. Animal model of hepatic fibrosis was induced by diethylnitrosamine (DEN, i.p., 10 mg/kg/week) or thioacetamide (TAA, 100 mg/kg, i.p., three times per week) for 14 weeks. Liver samples collected from the control (N = 3) and the treatment groups (N = 5 per group) at 3, 6, 9, 14 weeks post DEN or TAA treatment for high throughput RNA sequencing. Pathway analysis of the differentially expressed genes that were sustainable up-regulated in fibrotic livers was performed based on latest Kyoto Encyclopedia of Genes and Genomes (KEGG) database. Differentially expressed genes belonging to the axon guidance signaling pathways that were up-regulated in both DEN and TAA models were mapped (red). The threshold of significance was defined as P value < 0.01 and FDR < 0.05. (For interpretation of the references to color in this figure legend, the reader is referred to the web version of this article.)

Automatic matches of the figure's words to Homo sapiens gene names (unchecked): RHOA, DCC, CDC42, NEK1, FYN, RGS3, CXCL12, ROBO2, SLIT1, SLIT2, RHOD, RND1, FES, RAD1, SEMA7A, PTCH1, SHH, SMO, ILK, BOC, RYK, BMP7, GDF7
Automatic matches of the figure's words to Mus musculus gene names (unchecked): Rhoa, Dcc, Cdc42, Nek1, Fyn, ras, Rgs3, Cxcl12, Robo2, Slit1, Slit2, Rhod, Rnd1, Fes, Rras, Rad1, Sema7a, Ptch1, Shh, Smo, Ilk, Boc, Ryk, Par3, Wnt4, Bmp7, Gdf7, Apk
